One subsystem of Imam2011_RhodobacterSphaeroides_MetabolicNetwork (BioModels MODEL1106220000), a genome-scale metabolic model of Cereibacter sphaeroides: 3 reactions and 3 genes.

1. FAD dependent oxidoreductase
   Taurine + 2-Oxoglutarate + Oxygen => Sulfite + Aminoacetaldehyde + Succinate + CO2 + H  (cytosol)
   Genes: RSP_4012

2. aminotransferase
   Taurine + Pyruvate <=> Sulfoacetaldehyde + L-Alanine  (cytosol)
   Genes: RSP_0943

3. sulfoacetaldehyde acetyltransferase
   Sulfoacetaldehyde + Orthophosphate => Acetylphosphate + Sulfite + H  (cytosol)
   Genes: RSP_4011

Genes: RSP_4011, RSP_4012, RSP_0943

Subsystem: Taurine and hypotaurine metabolism